xylan degradation locus of Bifidobacterium pseudocatenulatum strain YIT11952 (PUL0792)
============================================================

Experimentally studied polysaccharide utilization locus (dbCAN-PUL).
Substrate: xylan
Direction: degradation
Organism: Bifidobacterium pseudocatenulatum strain YIT11952
Genome: NZ_CP079235.1, 549827-573387
Loci: KYE73_RS02290-KYE73_RS02365 (KYE73_02280-KYE73_RS02365)
Evidence: enzyme activity assay, recombinant protein expression, RNA-seq
PMID: 37938239
CAZyme families: CE20,GH10|CBM9,GH120,GH43_11|CBM91,GH8

Genes in order:

KYE73_RS02290, 1-426 (-): peptide deformylase
KYE73_RS02295, 518-1084 (+): bifunctional diaminohydroxyphosphoribosylaminopyrimidine deaminase/5-amino-6-(5-phosphoribosylamino)uracil reductase RibD
KYE73_RS02300, 1320-2627 (+): transporter, TC 3.A.1.1.21
KYE73_RS02305, 2647-3600 (+): transporter, TC 3.A.1.1.21
KYE73_RS02310, 3600-4466 (+): transporter, TC 3.A.1.1.28
KYE73_RS02315, 4580-6574 (+): CAZyme, GH120
KYE73_RS02320, 6579-8207 (+): CAZyme, GH43_11 + CBM91
KYE73_RS02325, 8341-10188 (+): hypothetical protein
KYE73_RS02330, 10434-11567 (+): CAZyme, GH8
KYE73_RS02335, 11780-14254 (+): CAZyme, GH10 + CBM9
KYE73_RS02340, 14568-15842 (+): integrase catalytic domain-containing protein
KYE73_RS02345, 16462-17838 (+): CAZyme, CE20
KYE73_RS09455, 18828-19067 (+): hypothetical protein
KYE73_RS02355, 19647-20543 (-): nucleoside hydrolase
KYE73_RS02365, 22335-23561 (+): transcription factor, MarR